Automatic matches of the figure's words to Homo sapiens gene names (unchecked): VEGFC, FLT4, MAPK1, MAPK3, MAPK11, MAPK12, MAPK13, MAPK14, MAPK8, MAPK9, MAPK10, CRK, AIMP2, GRAP2, AHSA1, POLDIP2, FOS, FOSB, JUN, JUNB, JUND, TNF, TNFRSF1A

Caption: Proposed molecular pathway of convergent and divergent effects of VEGF‐C and TNFα on lymphatic endothelial tube network maintenance (A). Proposed model depicting how VEGF‐C and TNFα stimulation of HDLECs converge on p38 MAPK phosphorylation and upregulation of AP‐1 transcription factor subunits. However, opposing cellular outcomes occur over time; VEGF‐C promotes proliferative signaling, whereas TNFα triggers pro‐apoptotic pathways. Generated with biorender.com
Paper: AP‐1 Is an Initial Convergent Transcriptional Response in Lymphatic Endothelium to VEGF‐C or TNFα
. Ewa A. Kreft, et al. Microcirculation. 2025 Nov 24;32(8). PMC12641241, F6
Pathway figure: Proposed molecular pathway of convergent and divergent effects of VEGF‐C and TNFA on lymphatic endothelial tube network maintenance (A)
